# AT5G51890
Organism: Arabidopsis thaliana

Receptors in cell-cell communication lists:
RGS1 (Regulator of G protein signaling 1): listed by PlantPhoneDB; from BIOGRID
XCP2 (Cysteine protease XCP2): listed by PlantPhoneDB; from STRING